# NKX2-6 (NK2 homeobox 6)

Organism: Homo sapiens
Source: CollecTRI
Content: signed transcription factor to target gene interactions collected from curated and text-mined resources

Activated targets (3):
- GJA5 (gap junction protein alpha 5): GEREDB; PMID 15649947
- MEF2A (myocyte enhancer factor 2A): GEREDB; PMID 8202544, 9732552
- TUBB3 (tubulin beta 3 class III): GEREDB (sign from the factor's usual mode); PMID 10588882
